SB 223412
Canis lupus familiaris, Comparative Toxicogenomics Database, MeSH C106716

SB 223412 results in decreased expression of protein:
- LHB (PMID 21185367)

Interactions in context:
- SB 223412 binds to and results in decreased activity of TACR3 protein (PMID 21185367)
